5alpha-androstane-3alpha,17beta-diol + NADP(+) = 17beta-hydroxy-5alpha-androstan-3-one + NADPH + H(+)
Rhea reaction RHEA:42116

Left side:
- 5alpha-androstane-3alpha,17beta-diol [5α-androstane-3α,17β-diol]: CHEBI:36713; formula C19H32O2, charge 0; SMILES C[C@]12CC[C@@H](O)C[C@@H]1CC[C@@H]1[C@@H]2CC[C@]2(C)[C@@H](O)CC[C@@H]12
- NADP(+) [NADP(3−)]: CHEBI:58349; formula C21H25N7O17P3, charge -3; SMILES NC(=O)c1ccc[n+]([C@@H]2O[C@H](COP(=O)([O-])OP(=O)([O-])OC[C@H]3O[C@@H](n4cnc5c(N)ncnc54)[C@H](OP(=O)([O-])[O-])[C@@H]3O)[C@@H](O)[C@H]2O)c1
Right side:
- 17beta-hydroxy-5alpha-androstan-3-one [17β-hydroxy-5α-androstan-3-one]: CHEBI:16330; formula C19H30O2, charge 0; SMILES C[C@]12CCC(=O)C[C@@H]1CC[C@@H]1[C@@H]2CC[C@]2(C)[C@@H](O)CC[C@@H]12
- NADPH [NADPH(4−)]: CHEBI:57783; formula C21H26N7O17P3, charge -4; SMILES NC(=O)C1=CN([C@@H]2O[C@H](COP(=O)([O-])OP(=O)([O-])OC[C@H]3O[C@@H](n4cnc5c(N)ncnc54)[C@H](OP(=O)([O-])[O-])[C@@H]3O)[C@@H](O)[C@H]2O)C=CC1
- H(+) [hydron]: CHEBI:15378; formula H, charge 1; SMILES [H+]
Reaction SMILES (left to right): [H][C@@]12CC[C@]3([H])[C@]([H])(CC[C@]4(C)[C@@H](O)CC[C@@]34[H])[C@@]1(C)CC[C@@H](O)C2.NC(=O)C1=CC=C[N+]([C@@H]2O[C@H](COP(=O)([O-])OP(=O)([O-])OC[C@H]3O[C@@H](N4C=NC5=C4N=CN=C5N)[C@H](OP(=O)([O-])[O-])[C@@H]3O)[C@@H](O)[C@H]2O)=C1>>[H][C@@]12CC[C@]3([H])[C@]([H])(CC[C@]4(C)[C@@H](O)CC[C@@]34[H])[C@@]1(C)CCC(=O)C2.NC(=O)C1=CN([C@@H]2O[C@H](COP(=O)([O-])OP(=O)([O-])OC[C@H]3O[C@@H](N4C=NC5=C4N=CN=C5N)[C@H](OP(=O)([O-])[O-])[C@@H]3O)[C@@H](O)[C@H]2O)C=CC1.[H+]
Status: approved, chemically balanced.
Gene Ontology function: GO:0140169 3-alpha-hydroxysteroid 3-dehydrogenase [NAD(P)+] activity
Cross-references: MetaCyc 1.1.1.213-RXN
Specific form of: a 3alpha-hydroxysteroid + NADP(+) = a 3-oxosteroid + NADPH + H(+) (RHEA:34783)

Enzymes curated in Swiss-Prot (16 proteins, 7 organisms):
- Homo sapiens (Human): AKR1C4, Aldo-keto reductase family 1 member C4 (P17516; physiological direction right-to-left; experimental; PMID:10998348, PMID:11158055, PMID:14672942, PMID:19218247); AKR1C3, Aldo-keto reductase family 1 member C3 (P42330; physiological direction right-to-left; experimental; PMID:10557352, PMID:10998348, PMID:11165022, PMID:14672942, PMID:7650035, PMID:9415401); AKR1C2, Aldo-keto reductase family 1 member C2 (P52895; physiological direction right-to-left; experimental; PMID:10998348, PMID:11514561, PMID:14672942, PMID:15929998, PMID:19218247, PMID:24434280); AKR1C1, Aldo-keto reductase family 1 member C1 (Q04828; physiological direction right-to-left; experimental; PMID:10998348, PMID:14672942); DHRS7, Dehydrogenase/reductase SDR family member 7 (Q9Y394; physiological direction right-to-left; experimental; PMID:28457967, PMID:28687384)
- Mus musculus (Mouse): Hsd17b7, 3-keto-steroid reductase/17-beta-hydroxysteroid dehydrogenase 7 (O88736; physiological direction right-to-left; experimental; PMID:12732193); Dhrs7, Dehydrogenase/reductase SDR family member 7 (Q9CXR1; physiological direction right-to-left; by similarity)
- Bos taurus (Bovine): AKR1C3, Aldo-keto reductase family 1 member C3 (P05980; physiological direction right-to-left; by similarity); AKR1C4, Aldo-keto reductase family 1 member C4 (P52898; physiological direction right-to-left; by similarity)
- Macaca fascicularis (Crab-eating macaque) (Cynomolgus monkey): AKR1C4, Aldo-keto reductase family 1 member C4 (Q95JH5; physiological direction right-to-left; by similarity); AKR1C1, Aldo-keto reductase family 1 member C1 (Q95JH7; physiological direction right-to-left; by similarity)
- Macaca fuscata fuscata (Japanese macaque): AKR1C4, Aldo-keto reductase family 1 member C4 (Q95JH4; physiological direction right-to-left; by similarity); AKR1C1, Aldo-keto reductase family 1 member C1 (Q95JH6; physiological direction right-to-left; by similarity)
- Pongo abelii (Sumatran orangutan) (Pongo pygmaeus abelii): AKR1C3, Aldo-keto reductase family 1 member C3 (Q5R7C9; physiological direction right-to-left; by similarity); AKR1C1, Aldo-keto reductase family 1 member C1 (Q5REQ0; physiological direction right-to-left; by similarity)
- Rattus norvegicus (Rat): Hsd17b7, 3-keto-steroid reductase/17-beta-hydroxysteroid dehydrogenase 7 (Q62904; physiological direction right-to-left; by similarity)

Literature: PMID:28457967, PMID:12732193, PMID:10998348, PMID:14672942, PMID:28687384, PMID:19218247
